MNXR173749: (+)-germacrene-A,NADPH:oxygen oxidoreductase (12-hydroxylating)

Reaction: (+)-(R)-germacrene A + H(+) + O2 + NADPH = germacra-1(10),4,11(13)-trien-12-ol + NADP(+) + H2O
Mass and charge balanced.
Compounds:
- (+)-(R)-germacrene A (MNXM1363795; chebi:41595), C15H24, charge 0, SMILES C=C(C)[C@H]1C/C=C(\C)CC/C=C(\C)CC1
- H(+) (MNXM1; mnx:PROTON), H, charge 1, SMILES [H+]
- O2 (MNXM735438; chebi:15379), O2, charge 0, SMILES O=O
- NADPH (MNXM738702; chebi:57783), C21H26N7O17P3, charge -4, SMILES NC(=O)C1=CN([C@@H]2O[C@H](COP(=O)([O-])OP(=O)([O-])OC[C@H]3O[C@@H](N4C=NC5=C4N=CN=C5N)[C@H](OP(=O)([O-])[O-])[C@@H]3O)[C@@H](O)[C@H]2O)C=CC1
- germacra-1(10),4,11(13)-trien-12-ol (MNXM1831; chebi:62090), C15H24O, charge 0, SMILES C=C(CO)[C@H]1C/C=C(\C)CC/C=C(\C)CC1
- NADP(+) (MNXM5; chebi:58349), C21H25N7O17P3, charge -3, SMILES NC(=O)C1=CC=C[N+]([C@@H]2O[C@H](COP(=O)([O-])OP(=O)([O-])OC[C@H]3O[C@@H](N4C=NC5=C4N=CN=C5N)[C@H](OP(=O)([O-])[O-])[C@@H]3O)[C@@H](O)[C@H]2O)=C1
- H2O (WATER; mnx:WATER), H2O, charge 0, SMILES [H]O[H]
EC numbers: 1.14.13.123 (Transferred entry: 1.14.14.95)

The same reaction in each source database:
- ModelSEED rxn16391 ((+)-germacrene-A,NADPH:oxygen oxidoreductase (12-hydroxylating); R09549; germacrene A hydroxylase): NADPH + O2 + H+ + (+)-Germacrene A = H2O + NADP + Germacra-1(10),4,11(13)-trien-12-ol
